Candidate Homo sapiens genes, from OCR of the figure and alias matching: TPI1, TAL1, ENO1, ADH5

Caption: Transcriptomic changes in central metabolic pathways induced by pho13Δ during growth on different carbon sources. The fold change in expression in the pho13Δ mutant relative to that in the wild-type strain is presented. Glyceraldehyde-3P, glyceraldehyde-3-phosphate; Fructose-6P, fructose-6-phosphate; Acetyl-CoA, acetyl coenzyme A.
Paper: Deletion of PHO13, Encoding Haloacid Dehalogenase Type IIA Phosphatase, Results in Upregulation of the Pentose Phosphate Pathway in Saccharomyces cerevisiae. Soo Rin Kim, et al. Appl Environ Microbiol. 2015 Mar;81(5):1601-1609. PMC4325158, F3
Pathway figure: Transcriptomic changes in central metabolic pathways induced by pho13Δ during growth on different carbon sources
